A biosynthetic gene cluster
Organism: Aspergillus terreus NIH2624 (NCBI taxon 341663)
Biosynthetic class: NRPS, Type I
Locus: CH476610.1, positions 233763-254985. Evidence linking the locus to the compound: Knock-out studies
Annotation: completeness unknown, quality questionable.

Genes, in cluster order
- ATEG_10302 (EAU29299.1; 417 aa, + strand): cytochrome P450 51. predicted role: biosynthetic, additional; domains p450
- ATEG_10303 (EAU29300.1; 278 aa, + strand): predicted protein
- ATEG_10304 (EAU29301.1; 508 aa, + strand): predicted protein. predicted role: biosynthetic, additional; domains Transferase
- ATEG_10305 (EAU29302.1; 2337 aa, - strand): hypothetical protein. predicted role: biosynthetic; domain order AMP-binding - PCP - Condensation_DCL - AMP-binding - PCP - Epimerization
- ATEG_10306 (EAU29303.1; 447 aa, + strand): predicted protein. predicted role: biosynthetic; domains dmat
- ATEG_10307 (EAU29304.1; 327 aa, + strand): predicted protein. predicted role: biosynthetic, additional; domains p450

Assembly line
Modules named Unk have no recorded position, so they may be out of order or listed twice.
Module Unk01 on ATEG_10305 (NRPS type1): adenylation selecting tryptophan [Structure-based inference [PMID 23841722]]
Module Unk02 on ATEG_10305 (NRPS type1): adenylation selecting anthranilic acid [Structure-based inference [PMID 23841722]]

References: PMID 23841722, doi:10.1021/ol401384v

This cluster makes asterrelenin, epi-aszonalenin A (MIBiG BGC0002272).

Compounds
- asterrelenin: SMILES CC(=O)N1[C@@H]2[C@@](C[C@]3(N2C(=O)C4=CC=CC=C4NC3=O)O)(C5=CC=CC=C51)C(C)(C)C=C; database ids npatlas:NPA003858
- epi-aszonalenin A: SMILES CC(=O)N1[C@H]2[C@](C[C@@H]3N2C(=O)C4=CC=CC=C4NC3=O)(C5=CC=CC=C51)C(C)(C)C=C; database ids npatlas:NPA008608